Regulon: yybP-ykoY regulon
Species: Lactobacillus sakei subsp. sakei 23K
Database: RegPrecise 3
Regulator family: RF00080
Regulog: yybP-ykoY - Lactobacillaceae
Regulator type: RNA regulatory element
Size: 1 genes in 1 operons
Method: comparative genomics reconstruction; positions are relative to the first gene's start codon

Regulated operons:
Operon atcL
  Element: GAGGTTAACGATAAG... at -161 (score 47.9)
  atcL (LSA1568): Calcium-transporting ATPase (EC 3.6.3.8)
